Pathway: L-valine biosynthesis
Organism: Nocardia farcinica (strain IFM 10152)

Class: Amino-acid biosynthesis

Sub-pathway: L-valine from pyruvate
Step 2 of 4: Ketol-acid reductoisomerase (NADP(+)), gene ilvC (NFA_42300), UniProt Q5YRW2, EC 1.1.1.86
  (2R)-2,3-dihydroxy-3-methylbutanoate + NADP(+) = (2S)-2-acetolactate + NADPH + H(+) [RHEA:22068]
  (2R,3R)-2,3-dihydroxy-3-methylpentanoate + NADP(+) = (S)-2-ethyl-2-hydroxy-3-oxobutanoate + NADPH + H(+) [RHEA:13493]
  Cofactors: Mg(2+)
  Evidence for the pathway: by sequence model
Step 3 of 4: Dihydroxy-acid dehydratase 1, gene ilvD1 (NFA_11740), UniProt Q5Z0M2, EC 4.2.1.9
  (2R)-2,3-dihydroxy-3-methylbutanoate => 3-methyl-2-oxobutanoate + H2O [RHEA:24809]
  (2R,3R)-2,3-dihydroxy-3-methylpentanoate => (S)-3-methyl-2-oxopentanoate + H2O [RHEA:27694]
  Cofactors: [2Fe-2S] cluster, Mg(2+)
  Evidence for the pathway: by sequence model
Step 3 of 4: Dihydroxy-acid dehydratase 2, gene ilvD2 (NFA_23830), UniProt Q5YX61, EC 4.2.1.9
  (2R)-2,3-dihydroxy-3-methylbutanoate => 3-methyl-2-oxobutanoate + H2O [RHEA:24809]
  (2R,3R)-2,3-dihydroxy-3-methylpentanoate => (S)-3-methyl-2-oxopentanoate + H2O [RHEA:27694]
  Cofactors: [2Fe-2S] cluster, Mg(2+)
  Function: Functions in the biosynthesis of branched-chain amino acids. Catalyzes the dehydration of (2R,3R)-2,3-dihydroxy-3-methylpentanoate (2,3-dihydroxy-3-methylvalerate) into 2-oxo-3-methylpentanoate (2-oxo-3-methylvalerate) and of (2R)-2,3-dihydroxy-3-methylbutanoate (2,3-dihydroxyisovalerate) into 2-oxo-3-methylbutanoate (2-oxoisovalerate), the penultimate precursor to L-isoleucine and L-valine, respectively.
  Evidence for the pathway: by sequence model
Step 3 of 4: Dihydroxy-acid dehydratase 3, gene ilvD3 (NFA_42340), UniProt Q5YRV8, EC 4.2.1.9
  (2R)-2,3-dihydroxy-3-methylbutanoate => 3-methyl-2-oxobutanoate + H2O [RHEA:24809]
  (2R,3R)-2,3-dihydroxy-3-methylpentanoate => (S)-3-methyl-2-oxopentanoate + H2O [RHEA:27694]
  Cofactors: [2Fe-2S] cluster, Mg(2+)
  Function: Functions in the biosynthesis of branched-chain amino acids. Catalyzes the dehydration of (2R,3R)-2,3-dihydroxy-3-methylpentanoate (2,3-dihydroxy-3-methylvalerate) into 2-oxo-3-methylpentanoate (2-oxo-3-methylvalerate) and of (2R)-2,3-dihydroxy-3-methylbutanoate (2,3-dihydroxyisovalerate) into 2-oxo-3-methylbutanoate (2-oxoisovalerate), the penultimate precursor to L-isoleucine and L-valine, respectively.
  Evidence for the pathway: by sequence model
